Relations of Homo sapiens UMOD in Comparative Toxicogenomics Database, through Pathway Commons
This database curates links between chemicals and genes. Its gene-to-gene pairs are inferred by rule, often only because both genes are linked to the same chemical, so the cited papers may not show a direct effect.

UMOD has its state changed by ADRA1A [PMID 20030735, 35263610]; ADRA1B [PMID 20030735, 35263610]; ADRA1D [PMID 20030735, 35263610]; ADRA2A [PMID 20030735, 35263610]; ADRA2B [PMID 20030735, 35263610]; ADRA2C [PMID 20030735, 35263610]; AGT [PMID 18331727, 35263610]; AKT1 [PMID 16094411, 35263610]; ATP2B1 [PMID 16452157, 35263610]; ATP2B4 [PMID 16452157, 35263610]; BDKRB1 [PMID 35263610]; BDKRB2 [PMID 15363968, 17571167, 18054572, 35263610]; C5 [PMID 19284563, 19346296, 35263610]; CASR [PMID 17041782, 19781536, 21562303, 35263610]; CAV3 [PMID 21294223, 35263610]; CCL11 [PMID 10984371, 35263610]; CCL13 [PMID 10984371, 35263610]; CCL2 [PMID 10984371, 16771778, 35263610]; CCL5 [PMID 10984371, 35263610]; CCL7 [PMID 10984371, 35263610]; CCR10 [PMID 12055238, 35263610]; CCR4 [PMID 12055238, 35263610]; CCR8 [PMID 12055238, 35263610]; CCR9 [PMID 12055238, 35263610]; CD28 [PMID 14607919, 35263610].
UMOD has its state changed by CHRM1 [PMID 12456425, 35263610]; CHRNA7 [PMID 21051662, 21715663, 35263610]; CHRNB2 [PMID 21715663, 35263610]; CXCL10 [PMID 25833952, 35263610]; CXCL12 [PMID 10984371, 11872090, 35263610]; CXCL2 [PMID 25833952, 35263610]; CXCL5 [PMID 25833952, 35263610]; CXCL8 [PMID 10984371, 11298490, 15748943, 35263610]; CXCL9 [PMID 12517959, 25833952, 35263610]; CXCR1 [PMID 11298490, 12055238, 35263610]; CXCR2 [PMID 11298490, 25833952, 35263610]; CXCR3 [PMID 12055238, 12517959, 25833952, 35263610]; CXCR4 [PMID 12055238, 35263610]; CXCR5 [PMID 12055238, 35263610]; CYP2E1 [PMID 19028543, 35263610]; CYSLTR1 [PMID 8014876, 9934474, 10391245, 10462554, 10509933, 11093801 and 6 more]; CYSLTR2 [PMID 11093801, 35263610]; EDN1 [PMID 19429182, 35263610]; EGF [PMID 11527950, 35263610]; F2 [PMID 2125206, 22244921, 35263610]; F2RL1 [PMID 16793902, 17571167, 35263610]; F2RL3 [PMID 16702038, 35263610]; GPBAR1 [PMID 23022524, 35263610]; HCAR3 [PMID 19237584, 35263610]; HRH1 [PMID 2419744, 11238657, 19443731, 32061592, 35263610].
UMOD has its state changed by HRH4 [PMID 11181941, 17507084, 35263610]; IFNG [PMID 23747339, 26609140, 35263610]; IL1B [PMID 23747339, 35263610]; ITPR1 [PMID 17241155, 35263610]; KCNN4 [PMID 14985237, 35263610]; KDR [PMID 35263610]; KNG1 [PMID 10535458, 15363968, 18054572, 35263610]; OR1D2 [PMID 21454470, 35263610]; P2RX3 [PMID 12694404, 35263610]; P2RX7 [PMID 35263610]; P2RY1 [PMID 12694404, 35263610]; P2RY2 [PMID 35263610]; P2RY4 [PMID 12694404, 35263610]; PAFAH1B1 [PMID 15001556, 35263610]; PDGFB [PMID 19576918, 35263610]; PKD1 [PMID 15001556, 35263610]; PKD2 [PMID 15001556, 35263610]; PLA2G1B [PMID 15528384, 35263610]; PON2 [PMID 16141008, 35263610]; PRKCE [PMID 16793902, 35263610]; PRKD1 [PMID 15471852, 35263610]; PTGDR2 [PMID 16256979, 35263610]; PTGIR [PMID 35263610]; PTH [PMID 16094769, 35263610]; RYR1 [PMID 16372898, 18719443, 19191329, 35263610].
UMOD has its state changed by SCT [PMID 1220513, 35263610]; SPHK1 [PMID 35263610]; STIM1 [PMID 18439569, 35263610]; TGFA [PMID 9263032, 11527950, 35263610]; TGFB1 [PMID 15703175, 35263610]; TNF [PMID 18704935, 23747339, 26609140, 35263610]; TRPA1 [PMID 17314320, 17684094, 19507004, 35263610]; TRPC1 [PMID 24953315, 35263610]; TRPC6 [PMID 11535132, 14551041, 21562303, 35263610]; TRPM2 [PMID 22036725, 35263610]; TRPM7 [PMID 19515901, 35263610]; TRPV1 [PMID 11606325, 16597917, 17332266, 17508023, 19602228, 35263610]; TRPV2 [PMID 35263610]; TRPV4 [PMID 18355916, 35263610]; TRPV5 [PMID 23747339, 35263610]; TRPV6 [PMID 17292493, 19996302, 21146870, 30170189, 35263610]; VEGFA [PMID 14551041, 30524369, 35263610].
UMOD is affected by CGP 52608 [PMID 28238834]; Ca ++; acetazolamide [PMID 2655449]; atrazine [PMID 18585445]; benzo[a]pyrene [PMID 27901495]; lead(0) [PMID 31636367].
UMOD is in a complex with RORA.